A compound

Properties:
  Formula: C12H22O10
  Exact mass: 326.1213
  Mol weight: 326.2971

The compound described above: Robinobiose
KEGG compound C08246

Cross-references:
  CAS: 17074-00-9
  PubChem: 10445
  KNApSAcK: C00001146
  NIKKAJI: J2.765.420G
